Organism: Bacillus subtilis 168
Source: SubtiWiki functional category

Genes and their functions:
- mneP (BSU_05470): Mn(II) export
   product: manganese (II) efflux pump
   reaction: efflux of Mn(II) [PMID 27748968]; efflux of iron [PMID 36748638]
   localization: cell membrane (according to UniProt)
- mneS (BSU_06320): Mn(II) export
   product: manganese (II) efflux pump
   reaction: efflux of Mn(II) [PMID 27748968]; efflux of iron [PMID 36748638]
   localization: cell membrane (according to UniProt)

This is the category Metal ion exporters

Parent categories: Cellular processes > Transporters > Transporters/ other
